Regulon: RbkR regulon
Species: Halorubrum lacusprofundi ATCC 49239
Database: RegPrecise 3
Biological process: Riboflavin biosynthesis
Effector: Flavin mononucleotide
Regulator family: [Other]
Regulator locus tag: Hlac_0355
Regulog: RbkR - Halobacteriales
Regulator type: Transcription factor
Size: 2 genes in 1 operons
Method: comparative genomics reconstruction; positions are relative to the first gene's start codon

Regulated operons:
- rbkR-ribB. Sites: GGTTAACGTTTTTGGGATGC at -67 (score 4.3); GCATCTCACATCCGTTACTC at -49 (score 4.9). Genes: rbkR (Hlac_0355): DNA-binding HTH domain in riboflavin kinase / CTP-dependent archaeal riboflavin kinase; ribB (Hlac_0354): 3,4-dihydroxy-2-butanone 4-phosphate synthase.
